TIP39-PTH2R signaling, keratinocyte differentiation (Human)
Organism: Homo sapiens
Type: Gene Ontology causal activity model
Curated with GO AI HUB. Human TIP39 (PTH2) activates PTH2R in keratinocytes, raising cytosolic Ca2+ via PLC signaling and promoting keratinocyte differentiation.
Curator decision: the PTH2R-Gs (GNAS) arm (PMID:34353904, HEK293T/cryo-EM) was removed from this model because it has no downstream components and no keratinocyte evidence; better captured as standard PTH2R annotations. MEK3 (MAP2K3) and p38delta (MAPK13) units occur in keratinocyte (PMID:12080077).
Human TIP39 (PTH2) acting from the extracellular region on PTH2R in epidermal keratinocytes, increasing cytosolic Ca2+ from ER stores via a PLC/IP3R-dependent route and promoting keratinocyte differentiation (PMID:27000502, PMID:28094886; ligand-receptor activation PMID:34353904). Gq, PLC and IP3R isoforms are not identified in the source papers (pharmacological inhibitors only) and are therefore not modelled. GO:0005576 used because GO:0005615 extracellular space is obsolete (replaced_by GO:0005576).
IVL arm added: PTH2R (PLC pathway unit) causally upstream of PKCdelta (IC: TIP39 raises involucrin via PTH2R, PMID:27000502; calcium-induced involucrin requires PKCdelta, PMID:11864971; with GO:0007200) -> HRAS -> MAP3K1 (MEKK1) -> MAP2K3 (MEK3) -> MAPK13 (p38delta) -> CEBPA -> IVL, from dominant-negative epistasis in human keratinocytes (PMID:12080077, abstract only). Intra-cascade edges are 'causally upstream of, positive effect' because direct mechanisms were not shown; p38delta is reported to be activated by MKK6 in vitro (PMID:9218798). HRAS chosen for generic dominant-negative Ras. The PTH2R->PKCdelta join is a curator inference, not tested for TIP39. KRT14 arm not modelled (no evidence linking Ca2+/PKC to loss of deltaNp63).
Localization: p38delta (MAPK13) placed in nucleus per PMID:15340077 (p38delta-ERK1/2 complex relocates to the keratinocyte nucleus in response to PKCdelta; abstract only, survival/death context). MEK3 (MAP2K3) placed in cytoplasm with TAS PMID:8622669 only; no experimental localization found.
Revision: HRAS -> MAP3K1 and MAP2K3 -> MAPK13 changed to 'directly positively regulates' with has_input. HRAS-GTP binds the MEKK1 kinase domain directly (PMID:7744823; mouse MEKK1, hence ISS with MGI:MGI:1346872); MKK3 phosphorylates/activates p38delta (IDA PMID:9374491, PMID:9790884). PKCdelta -> HRAS, MAP3K1 -> MAP2K3 (no evidence that MEKK1 directly phosphorylates MKK3; MEKK1's documented substrates are MKK4/7/MEK1) and MAPK13 -> CEBPA remain 'causally upstream of, positive effect'.

Activities in causal order:
1. hormone activity, enabled by PTH2 [direct assay: PMID 27000502, PMID 34353904]
   input: PTH2R [PMID 27000502, PMID 34353904]
   occurs in: extracellular region [PMID 27000502, PMID 34353904]
   part of: phospholipase C-activating G protein-coupled receptor signaling pathway (part of positive regulation of keratinocyte differentiation) [PMID 27000502, PMID 28094886]
   directly positively regulates (+) step 2 (PTH2R parathyroid hormone receptor activity) [direct assay, mutant phenotype: PMID 27000502, PMID 34353904]

2. parathyroid hormone receptor activity, enabled by PTH2R [direct assay: PMID 27000502, PMID 34353904]
   occurs in: plasma membrane (part of keratinocyte) [PMID 27000502, PMID 34353904]
   part of: phospholipase C-activating G protein-coupled receptor signaling pathway (part of positive regulation of keratinocyte differentiation) [PMID 27000502, PMID 28094886]
   is causally upstream of, positive effect (+) step 3 (PRKCD diacylglycerol-dependent, calcium-independent serine/threonine kinase activity) [curator inference: PMID 11864971, PMID 27000502]

3. diacylglycerol-dependent, calcium-independent serine/threonine kinase activity, enabled by PRKCD [mutant phenotype: PMID 11864971, PMID 12080077]
   occurs in: cytosol (part of keratinocyte) [PMID 10770950]
   part of: positive regulation of keratinocyte differentiation [PMID 11864971, PMID 12080077]
   is causally upstream of, positive effect (+) step 4 (HRAS GTPase activity) [mutant phenotype: PMID 12080077]

4. GTPase activity, enabled by HRAS [mutant phenotype: PMID 12080077]
   input: MAP3K1 [GO_REF:0000024]
   occurs in: plasma membrane (part of keratinocyte) [PMID 14500341]
   part of: p38MAPK cascade (part of positive regulation of keratinocyte differentiation) [PMID 12080077]
   directly positively regulates (+) step 5 (MAP3K1 MAP kinase kinase kinase activity) [mutant phenotype, sequence similarity: GO_REF:0000024, PMID 12080077]

5. MAP kinase kinase kinase activity, enabled by MAP3K1 [mutant phenotype: PMID 12080077]
   occurs in: cytosol (part of keratinocyte) [GO_REF:0000033]
   part of: p38MAPK cascade (part of positive regulation of keratinocyte differentiation) [PMID 12080077]
   is causally upstream of, positive effect (+) step 6 (MAP2K3 MAP kinase kinase activity) [mutant phenotype: PMID 12080077]

6. MAP kinase kinase activity, enabled by MAP2K3 [mutant phenotype: PMID 12080077]
   input: MAPK13 [PMID 9374491, PMID 9790884]
   occurs in: cytoplasm (part of keratinocyte) [PMID 8622669]
   part of: p38MAPK cascade (part of positive regulation of keratinocyte differentiation) [PMID 12080077]
   directly positively regulates (+) step 7 (MAPK13 MAP kinase activity) [direct assay, mutant phenotype: PMID 12080077, PMID 9374491, PMID 9790884]

7. MAP kinase activity, enabled by MAPK13 [mutant phenotype: PMID 12080077]
   occurs in: nucleus (part of keratinocyte) [PMID 15340077]
   part of: p38MAPK cascade (part of positive regulation of keratinocyte differentiation) [PMID 12080077]
   is causally upstream of, positive effect (+) step 8 (CEBPA DNA-binding transcription activator activity, RNA polymerase II-specific) [mutant phenotype: PMID 12080077]

8. DNA-binding transcription activator activity, RNA polymerase II-specific, enabled by CEBPA [mutant phenotype: PMID 12080077]
   input: IVL [PMID 12080077]
   occurs in: nucleus (part of keratinocyte) [PMID 11242107]
   part of: positive regulation of keratinocyte differentiation [PMID 12080077]
   indirectly positively regulates (+) step 9 (IVL structural constituent of skin epidermis) [mutant phenotype: PMID 12080077]

9. structural constituent of skin epidermis, enabled by IVL [direct assay: PMID 10908733]
   occurs in: cornified envelope (part of keratinocyte) [PMID 10908733]
   part of: keratinocyte differentiation [PMID 10908733]

Gene products: CEBPA, HRAS, IVL, MAP2K3, MAP3K1, MAPK13, PRKCD, PTH2, PTH2R